2-Hydroxy-6-oxo-6-(2-hydroxyphenoxy)-hexa-2,4-dienoate (cpd04868) in ModelSEED biochemistry

formula C12H9O6, charge -1, mass 249.0; SMILES O=C(/C=C\C=C(\O)C(=O)[O-])Oc1ccccc1O; InChIKey CULGWEQEASHZHP-NINQLNBYSA-M

Synonyms: (2E,4Z)-2-hydroxy-6-(2-hydroxyphenoxy)-6-oxohexa-2,4-dienoate; 2,3-hydroxy-6-oxo-6-(2-hydroxyphenyl)-hexa-2,4-dienoate; 2-Hydroxy-6-oxo-6-(2-hydroxyphenoxy)hexa-2,4-dienoate; 2-hydroxy-6-(2-hydroxyphenoxy)-6-oxo-cis,cis-hexa-2,4-dienoate; 6-(2-hydroxyphenoxy)-2-hydroxy-muconate; 6-(2-hydroxyphenoxy)-2-hydroxy-muconic acid

KEGG C07734; MetaCyc CPD-924; ChEBI 19327

Formed in:
- O2 + 2,2',3-Trihydroxydiphenylether => H+ + 2-Hydroxy-6-oxo-6-(2-hydroxyphenoxy)-hexa-2,4-dienoate (rxn03713, EC 1.13.11.-)
Consumed in:
- H2O + 2-Hydroxy-6-oxo-6-(2-hydroxyphenoxy)-hexa-2,4-dienoate => H+ + Catechol + 2-Hydroxymuconate (rxn03662, EC 3.7.1.-, 3.7.1.8)
- H2O + 2-Hydroxy-6-oxo-6-(2-hydroxyphenoxy)-hexa-2,4-dienoate => H+ + Catechol + (2Z,4E)-2-hydroxyhexa-2,4-dienedioate (rxn46353)